alcohol dehydrogenase (NAD)

Organism: Escherichia coli K-12

Subunits:
S-(hydroxymethyl)glutathione dehydrogenase (frmA, UniProt P25437), EC 1.1.1.284; 1.1.1.1; 1.1.1.-. Involved in zinc ion binding. Has high formaldehyde dehydrogenase activity in the presence of glutathione and catalyzes the oxidation of normal alcohols in a reaction that is not GSH-dependent. In addition, hemithiolacetals other than those formed from GSH, including omega-thiol fatty acids, also are substrates.
Aldehyde-alcohol dehydrogenase (adhE, UniProt P0A9Q7), EC 1.1.1.1; 1.2.1.10. Involved in oxidoreductase activity. This enzyme has three activities:ADH, ACDH, and PFL- deactivase. In aerobic conditions it acts as a hydrogen peroxide scavenger. The PFL deactivase activity catalyzes the quenching of the pyruvate-formate-lyase catalyst in an iron, NAD, and CoA dependent reaction.
Alcohol dehydrogenase, propanol-preferring (adhP, UniProt P39451), EC 1.1.1.1. Involved in zinc ion binding. Preferred specificity is towards 1-propanol.
predicted Fe-containing alcohol dehydrogenase, Pfam00465 family (yiaY, UniProt P37686), EC 1.1.1.1

Reactions catalysed:
(2-Naphthyl)methanol + NAD => 2-Naphthaldehyde + Hydrogen Ion + NADH